Gluconeogenesis in Pseudomonas putida (strain ATCC 700007 / DSM 6899 / JCM 31910 / BCRC 17059 / LMG 24140 / F1)

Class: Carbohydrate biosynthesis

Member: Fructose-1,6-bisphosphatase class 1, gene fbp (Pput_4914), UniProt A5WA74, EC 3.1.3.11
  beta-D-fructose 1,6-bisphosphate + H2O = beta-D-fructose 6-phosphate + phosphate [RHEA:11064]
  Cofactors: Mg(2+)
  Location: Cytoplasm
  Evidence for the pathway: by sequence model
Member: Phosphoenolpyruvate carboxykinase (ATP), gene pckA (Pput_0268), UniProt A5VX32, EC 4.1.1.49
  oxaloacetate + ATP = phosphoenolpyruvate + ADP + CO2 [RHEA:18617]
  Cofactors: Mn(2+)
  Location: Cytoplasm
  Function: Involved in the gluconeogenesis. Catalyzes the conversion of oxaloacetate (OAA) to phosphoenolpyruvate (PEP) through direct phosphoryl transfer between the nucleoside triphosphate and OAA.
  Evidence for the pathway: by sequence model
Member: Glucose-6-phosphate isomerase, gene pgi (Pput_4566), UniProt A5W976, EC 5.3.1.9
  alpha-D-glucose 6-phosphate = beta-D-fructose 6-phosphate [RHEA:11816]
  Location: Cytoplasm
  Evidence for the pathway: by sequence model
Member: Triosephosphate isomerase, gene tpiA (Pput_4581), UniProt A5W991, EC 5.3.1.1
  D-glyceraldehyde 3-phosphate = dihydroxyacetone phosphate [RHEA:18585]
  Location: Cytoplasm
  Function: Involved in the gluconeogenesis. Catalyzes stereospecifically the conversion of dihydroxyacetone phosphate (DHAP) to D-glyceraldehyde-3-phosphate (G3P).
  Evidence for the pathway: by sequence model
